Organism: Homo sapiens
EC: 2.4.2.-
Location: Nucleus
General function: Involved in NAD+ ADP-ribosyltransferase activity
Specific function: Involved in inducing the expression of IFN-gamma-responsive genes.
Domains: A1pp; (PF01661)

## Reactions
NAD+(ADP-D-ribosyl)(n)-acceptor = Niacinamide + (ADP-D-ribosyl)(n + 1)-acceptor (experimental data)

## Associated metabolites
NAD; Niacinamide

## Gene Ontology
Biological process: regulation of response to interferon-gamma; cell migration
Cellular component: nucleus; cytoplasm; cytosol
Function: catalytic activity; nad+ adp-ribosyltransferase activity; transferase activity, transferring pentosyl groups; transferase activity, transferring glycosyl groups; transferase activity
Molecular function: NAD+ ADP-ribosyltransferase activity

## References
PMID 15489334, PMID 17974005, PMID 11110709, PMID 12670957

Protein: Poly [ADP-ribose] polymerase 9 (gene PARP9, UniProt Q8IXQ6, HMDBP08875, locus 3q21); also called B aggressive lymphoma protein, PARP-9, ADP-ribosyltransferase diphtheria toxin-like 9, ARTD9